Candidate Homo sapiens genes, from OCR of the figure and alias matching: NQO1, RBX1, CUL3, MAF, KEAP1, CAT

Caption: Schematic model of the Nrf2‐Keap1 signalling pathway. Under normal condition, Keap1 binds to Nrf2 and brings Nrf2 into Keap1‐Cul3‐E3 ubiquitin ligase complex, leading to ubiquitination and subsequent degradation of Nrf2. When Nrf2 met oxidative stress or electrophiles, it can cause a conformational change in the Keap1‐Cul3‐E3 ubiquitin ligase by acting on specific cysteine residues in Keap1. Also, the loss of cullin 3 could lead to Nrf2 activation. These changes disrupt Nrf2‐Keap1 binding at the DLG domain. Nrf2 is stabilized, and free Nrf2 translocates to the nucleus, where it dimerizes with members of the small Maf family and binds to AREs within regulatory regions of a wide variety of cell anti‐oxidative genes, including HO‐1, NQO‐1, SOD, CAT, GPX and GCL
Paper: NRF2 signalling pathway: New insights and progress in the field of wound healing. Yang Liu, et al. J Cell Mol Med. 2021 Jul;25(13):5857-5868. PMC8406474, F2
Pathway figure: NRF2 signalling pathway: New insights and progress in the field of wound healing
